Organism: Chlorobium phaeovibrioides (strain DSM 265 / 1930) (Prosthecochloris vibrioformis (strain DSM 265))

Sub-pathway: 1-deoxy-D-xylulose 5-phosphate from D-glyceraldehyde 3-phosphate and pyruvate
Step 1 of 1: 1-deoxy-D-xylulose-5-phosphate synthase, gene dxs (Cvib_0498), UniProt A4SDG1, EC 2.2.1.7
  D-glyceraldehyde 3-phosphate + pyruvate + H(+) = 1-deoxy-D-xylulose 5-phosphate + CO2 [RHEA:12605]
  Cofactors: Mg(2+), thiamine diphosphate
  Function: Catalyzes the acyloin condensation reaction between C atoms 2 and 3 of pyruvate and glyceraldehyde 3-phosphate to yield 1-deoxy-D-xylulose-5-phosphate (DXP).
  Evidence for the pathway: by sequence model

Pathway: 1-deoxy-D-xylulose 5-phosphate biosynthesis (metabolic intermediate biosynthesis) in Chlorobium phaeovibrioides (strain DSM 265 / 1930) (Prosthecochloris vibrioformis (strain DSM 265)).
